Bcl3 (MGI:MGI:88140)
GO-CAM causal activity model. Organism: Mus musculus.

Annotated activities:
- Bcl3 acts causally upstream of or within negative regulation of apoptotic process [genetic interaction: PMID 16832056]
- Bcl3 acts causally upstream of or within defense response to protozoan [mutant phenotype: PMID 9009202]
- Bcl3 acts causally upstream of or within humoral immune response mediated by circulating immunoglobulin [mutant phenotype: PMID 9009202]
- Bcl3 acts causally upstream of or within positive regulation of transcription by RNA polymerase II (input Gata3) [direct assay: PMID 16081776]
- Bcl3 acts causally upstream of or within antimicrobial humoral response [mutant phenotype: PMID 9009202]
- Bcl3 acts causally upstream of or within negative regulation of tumor necrosis factor production [mutant phenotype: PMID 15465827]
- Bcl3 acts causally upstream of or within intrinsic apoptotic signaling pathway in response to DNA damage by p53 class mediator [sequence orthology: GO_REF:0000008]
- Bcl3 acts causally upstream of or within positive regulation of interleukin-10 production [mutant phenotype: PMID 15465827]
- Bcl3 acts causally upstream of or within follicular dendritic cell differentiation (occurs in spleen germinal center; results in acquisition of features of follicular dendritic cell) [mutant phenotype: PMID 10586052]
- Bcl3 acts causally upstream of or within extracellular matrix organization (occurs in spleen marginal zone) [mutant phenotype: PMID 10586052]
- Bcl3 acts causally upstream of or within spleen development (results in development of spleen marginal zone) [mutant phenotype: PMID 10586052]
- Bcl3 acts causally upstream of or within positive regulation of type II interferon production [mutant phenotype: PMID 16790793]
- Bcl3 acts causally upstream of or within T-helper 1 type immune response [mutant phenotype: PMID 9009202]
- Bcl3 acts causally upstream of or within marginal zone B cell differentiation [mutant phenotype: PMID 9009202]
- Bcl3 acts causally upstream of or within T-helper 2 cell differentiation (results in acquisition of features of T-helper 2 cell) [mutant phenotype: PMID 16081776]
- Bcl3 acts causally upstream of or within germinal center formation [mutant phenotype: PMID 9133427]
- Bcl3 acts causally upstream of or within defense response to bacterium [mutant phenotype: PMID 9009202]
- Bcl3 has transcription coactivator activity [direct assay: PMID 16081776]